Possible Homo sapiens genes, matched automatically to the figure's text: NOTUM, CER1, BAMBI, STOM, INVS, C2, AR, APC, ROCK2, SKP1, CUL1, SMAD4, SMAD3, NLK
Possible Mus musculus genes, matched automatically to the figure's text: Notum, pcp, Bambi, Stom, Invs, dm, C2, Ar, Apc, Rock2, Skp1, Cul1, Smad4, Smad3, Nlk

Caption: The KEGG pathway map for the human WNT signaling pathway (hsa 04310) was illustrated using the KEGG Mapper; genes correlated with RSPO3 expression are colored in pink.
Paper: Investigation of cell signalings and therapeutic targets in PTPRK-RSPO3 fusion-positive colorectal cancer. Jae Heon Jeong, et al. PLoS One. 2022;17(9):e0274555. PMC9491571, F2
Pathway figure: Over- and under-expressed genes are highlighted in WNT signaling pathway
